(8R)-2,4-dihydroxy-8-methyl isoindolinone + FADH2 + chloride + O2 = (8R)-6-chloro-2,4-dihydroxy-8-methyl isoindolinone + FAD + 2 H2O + H(+)
Rhea reaction RHEA:85759

Left side:
- (8R)-2,4-dihydroxy-8-methyl isoindolinone: CHEBI:234541; formula C9H9NO3, charge 0; SMILES C[C@H]1NC(=O)c2c(O)cc(O)cc21
- FADH2 [FADH2(2−)]: CHEBI:58307; formula C27H33N9O15P2, charge -2; SMILES Cc1cc2c(cc1C)N(C[C@H](O)[C@H](O)[C@H](O)COP(=O)([O-])OP(=O)([O-])OC[C@H]1O[C@@H](n3cnc4c(N)ncnc43)[C@H](O)[C@@H]1O)c1[nH]c(=O)[nH]c(=O)c1N2
- chloride: CHEBI:17996; formula Cl, charge -1; SMILES [Cl-]
- O2 [dioxygen]: CHEBI:15379; formula O2, charge 0; SMILES O=O
Right side:
- (8R)-6-chloro-2,4-dihydroxy-8-methyl isoindolinone [(8R)-6-chloro-2,4-dihydroxy-8-methyl isoindolinone(1−)]: CHEBI:234542; formula C9H7ClNO3, charge -1; SMILES C[C@H]1NC(=O)c2c(O)cc([O-])c(Cl)c21
- FAD [FAD(3−)]: CHEBI:57692; formula C27H30N9O15P2, charge -3; SMILES Cc1cc2nc3c(=O)[n-]c(=O)nc-3n(C[C@H](O)[C@H](O)[C@H](O)COP(=O)([O-])OP(=O)([O-])OC[C@H]3O[C@@H](n4cnc5c(N)ncnc54)[C@H](O)[C@@H]3O)c2cc1C
- H(+) [hydron]: CHEBI:15378; formula H, charge 1; SMILES [H+]
- 2 x H2O [water]: CHEBI:15377; formula H2O, charge 0; SMILES O
Reaction SMILES (left to right): C[C@H]1NC(=O)C2=C(O)/C=C(O)\C=C\21.CC1=CC2=C(C=C1C)N(C[C@H](O)[C@H](O)[C@H](O)COP(=O)([O-])OP(=O)([O-])OC[C@H]1O[C@@H](N3C=NC4=C3N=CN=C4N)[C@H](O)[C@@H]1O)C1=C(N2)C(=O)NC(=O)N1.[Cl-].O=O>>C[C@H]1NC(=O)C2=C(O)/C=C([O-])/C(Cl)=C\21.CC1=CC2=C(C=C1C)N(C[C@H](O)[C@H](O)[C@H](O)COP(=O)([O-])OP(=O)([O-])OC[C@H]1O[C@@H](N3C=NC4=C3N=CN=C4N)[C@H](O)[C@@H]1O)C1=NC(=O)[N-]C(=O)C1=N2.[H]O[H].[H]O[H].[H+]
Status: approved, chemically balanced.

Enzymes curated in Swiss-Prot (1 proteins, 1 organisms):
- Aspergillus avenaceus: aveE, Flavin-dependent halogenase aveE (A0A5N6TQL1; physiological direction left-to-right; experimental; PMID:40387549)

Literature: PMID:40387549
